Organism: Homo sapiens

Regulation collected from pathway and interaction resources:
1. Binding partners, no direction known: NUP153 [HINT, HPRD; PMID 11073998, 33961781]; NUP214 [HINT, HPRD; PMID 11073998, 33961781]; NXT2 [HINT, HPRD, HuRI, SPIKE; PMID 33961781, 11073998, 16189514]

Intercellular roles and location: intracellular

Target: NXF2
Identifier: Q9GZY0
Protein name: Nuclear RNA export factor 2